CTP biosynthesis via de novo pathway in Bacillus cereus (strain AH187)

Class: Pyrimidine metabolism

Sub-pathway: CTP from UDP
Step 2 of 2: CTP synthase, gene pyrG (BCAH187_A5516), UniProt B7HY98, EC 6.3.4.2
  UTP + L-glutamine + ATP + H2O = CTP + L-glutamate + ADP + phosphate + 2 H(+) [RHEA:26426]
  L-glutamine + H2O = L-glutamate + NH4(+) [RHEA:15889]
  UTP + NH4(+) + ATP = CTP + ADP + phosphate + 2 H(+) [RHEA:16597]
  Regulation: Allosterically activated by GTP, when glutamine is the substrate; GTP has no effect on the reaction when ammonia is the substrate. The allosteric effector GTP functions by stabilizing the protein conformation that binds the tetrahedral intermediate(s) formed during glutamine hydrolysis. Inhibited by the product CTP, via allosteric rather than competitive inhibition.
  Function: Catalyzes the ATP-dependent amination of UTP to CTP with either L-glutamine or ammonia as the source of nitrogen. Regulates intracellular CTP levels through interactions with the four ribonucleotide triphosphates.
  Evidence for the pathway: by sequence model
